VEZF1 protein (gene VEZF1, UniProt A6QQ84, BMDBP01750)

Organism: Bos taurus
Type: enzyme
General function: Involved in nucleic acid binding

Associated metabolites
trans-Aconitic acid; Zinc